Pathway: dimethylallyl diphosphate biosynthesis
Organism: Chelativorans sp. (strain BNC1)

Class: Isoprenoid biosynthesis

Sub-pathway: dimethylallyl diphosphate from (2E)-4-hydroxy-3-methylbutenyl diphosphate
Step 1 of 1: 4-hydroxy-3-methylbut-2-enyl diphosphate reductase, gene ispH (Meso_0748), UniProt Q11KC7, EC 1.17.7.4
  isopentenyl diphosphate + 2 oxidized [2Fe-2S]-[ferredoxin] + H2O = (2E)-4-hydroxy-3-methylbut-2-enyl diphosphate + 2 reduced [2Fe-2S]-[ferredoxin] + 2 H(+) [RHEA:24488]
  dimethylallyl diphosphate + 2 oxidized [2Fe-2S]-[ferredoxin] + H2O = (2E)-4-hydroxy-3-methylbut-2-enyl diphosphate + 2 reduced [2Fe-2S]-[ferredoxin] + 2 H(+) [RHEA:24825]
  Cofactors: [4Fe-4S] cluster
  Evidence for the pathway: by sequence model
